Organism: Mus musculus (Mouse)

Member: L-dopachrome tautomerase, gene Dct, UniProt P29812, EC 5.3.3.12
  L-dopachrome = 5,6-dihydroxyindole-2-carboxylate [RHEA:13041] PMID:1537333
  Cofactors: Zn(2+)
  Location: Melanosome membrane; Single-pass type I membrane protein. Melanosome
  Function: Plays a role in melanin biosynthesis (PubMed:33100333). Catalyzes the conversion of L-dopachrome into 5,6-dihydroxyindole-2-carboxylic acid (DHICA) (PubMed:1537333, PubMed:1537334).
Member: 5,6-dihydroxyindole-2-carboxylic acid oxidase, gene Tyrp1, UniProt P07147, EC 1.14.18.-
  2 5,6-dihydroxyindole-2-carboxylate + O2 => 2 indole-5,6-quinone-2-carboxylate + 2 H2O [RHEA:68388] PMID:7813420
  Cofactors: Cu(2+), Zn(2+)
  Location: Melanosome membrane; Single-pass type I membrane protein
  Evidence for the pathway: experimental (PMID:2245916)

Pathway: melanin biosynthesis (pigment biosynthesis) in Mus musculus (Mouse).
